Heme A biosynthesis in Brucella melitensis biotype 1 (strain ATCC 23456 / CCUG 17765 / NCTC 10094 / 16M)

Class: Porphyrin-containing compound metabolism

Sub-pathway: heme A from heme O
Step 1 of 1: Heme A synthase, gene ctaA (BMEI1172), UniProt Q8YGI7, EC 1.17.99.9
  Fe(II)-heme o + 2 A + H2O => Fe(II)-heme a + 2 AH2 [RHEA:63388]
  Cofactors: heme b
  Location: Cell membrane; Multi-pass membrane protein
  Evidence for the pathway: by sequence model
